# Histamine H1 receptor (gene HRH1, UniProt P30546, BMDBP01813)

Organism: Bos taurus
Type: enzyme
General function: Involved in histamine receptor activity
Specific function: In peripheral tissues, the H1 subclass of histamine receptors mediates the contraction of smooth muscles, increase in capillary permeability due to contraction of terminal venules, and catecholamine release from adrenal medulla, as well as mediating neurotransmission in the central nervous system.

## Pathways
Histamine H1 Receptor Activation (SMP0108002)

## Associated metabolites
Histamine